Ligand: XTH4
Organism: Arabidopsis thaliana
Protein name: Xyloglucan endotransglucosylase/hydrolase protein 4

Receptors in cell-cell communication lists:
- ARA7: listed by PlantPhoneDB; from interactome2.0
- BOR1 (Boron transporter 1): listed by PlantPhoneDB; from interactome2.0
- FLA13 (Fasciclin-like arabinogalactan protein 13): listed by PlantPhoneDB; from STRING
- FLA2 (Fasciclin-like arabinogalactan protein 2): listed by PlantPhoneDB; from STRING
- GP ALPHA 1: listed by PlantPhoneDB; from BIOGRID
- ROPGAP3 (Rho GTPase-activating protein 3): listed by PlantPhoneDB; from interactome2.0